para-nitrobenzyl esterase (EC 3.1.1.-): catalytic mechanism

Catalyses hydrolysis of several beta-lactam antibiotic PNB esters to the corresponding free acid and PNB alcohol.
Reference protein: Para-nitrobenzyl esterase, pnbA (P37967) of Bacillus subtilis (strain 168)
Reaction: water (CHEBI:15377) + N-(4-nitrophenyl)-butyramide (CHEBI:X00684) => 4-nitroaniline (CHEBI:17064) + butyric acid (CHEBI:30772)

Mechanism proposal 1 (rating 1 of 3): The enzyme para-Nitrobenzyl (PNB) esterase is a classic Ser-His-Glu triad esterase from the 3.1.1 EC family of proteins. The reaction of para-nitrobenzyl esterase is a classic Ser-His-Asp/Glu triad reaction. His399 is stabilized by Glu310 while deprotonating Ser189. Ser189 then performs a nucleophilic attack on the acyl carbon of the substrate. The nucleophilic attack is followed by the dissociation of 4-nitroanliline from the substrate, leaving the butyraldehyde-protein complex. His399 deprotonates a water molecule which, as a hydroxide binds to the butyraldehyde creating butyric acid. The His399 proton gained by the water molecule in the previous step is given to Ser189, regenerating the active site.
Step 1. His399 activates Ser189 to nucleophilically attack the substrate.
Step 2. Ser189 performs a nucleophilic attack on to the carbonyl carbon creating the acyl-enzyme intermediate.
Step 3. The nitroaniline is cleaved off the rest of the enzyme-acyl complex by recieving a proton from His399. The double bond reforms in the carbonyl oxygen. This step was inferred from the curator.
Step 4. His399 removes a proton from a water molecule creating a hydroxide that binds to the carbonyl carbon of the substrate.
Step 5. His399 donates a proton to Ser189 collapsing the intermediate. This cleaves the substrate from the enzyme and regenerates the enzymes native state.
Chemical components: bimolecular nucleophilic addition, enzyme-substrate complex formation, overall product formed, native state of enzyme regenerated, enzyme-substrate complex cleavage, unimolecular elimination by the conjugate base, intermediate collapse, overall reactant used, intermediate formation, proton transfer
References: A structural view of evolutionary divergence. (PMID:10535917); Hydrolysis of polyethyleneterephthalate by p-nitrobenzylesterase from Bacillus subtilis. (PMID:21574267); Development of organophosphate hydrolase activity in a bacterial homolog of human cholinesterase. (PMID:25077141); doi:https://doi.org/10.1021/acscatal.1c02150

Catalytic residues:
- His399 (His399 in PDB 1qe3 chain A, CATH 3.40.50.1820): hydrogen bond donor, proton acceptor, proton donor
- Glu310 (Glu310 in PDB 1qe3 chain A, CATH 3.40.50.1820): electrostatic stabiliser, hydrogen bond acceptor, increase basicity, modifies pKa
- Ser189 (Ser189 in PDB 1qe3 chain A, CATH 3.40.50.1820): covalently attached, hydrogen bond acceptor, hydrogen bond donor, nucleofuge, nucleophile, proton acceptor, proton donor
- Gly106 (Gly106 in PDB 1qe3 chain A, CATH 3.40.50.1820), main-N: electrostatic stabiliser
- Ala107 (Ala107 in PDB 1qe3 chain A, CATH 3.40.50.1820), main-N: electrostatic stabiliser
- Ala190 (Ala190 in PDB 1qe3 chain A, CATH 3.40.50.1820), main-N: electrostatic stabiliser
